Phosphorylation of NBN regulates DNA repair choice at telomeres (Human).
Organism: Homo sapiens
Type: Gene Ontology causal activity model
Gene products: CDK2, NBN, PPP1CA, TERF2

Steps, upstream to downstream:
1. protein serine/threonine phosphatase activity, enabled by PPP1CA [PMID 28216226]
   input: NBN [PMID 28216226]
   part of: telomere maintenance in response to DNA damage [PMID 28216226]
   directly positively regulates (+) step 2 (NBN chromatin-protein adaptor activity) [PMID 28216226]
2. chromatin-protein adaptor activity, enabled by NBN [PMID 28216226]
   input: TERF2 [PMID 28216226]
   occurs in: chromosome, telomeric region [PMID 28216226]
   part of: double-strand break repair via alternative nonhomologous end joining (part of telomere maintenance in response to DNA damage) [PMID 28216226]
   directly positively regulates (+) step 3 (TERF2 double-stranded telomeric DNA binding) [PMID 28216226]
3. double-stranded telomeric DNA binding, enabled by TERF2 [PMID 28216226]
   occurs in: chromosome, telomeric region [PMID 28216226]
   part of: telomere maintenance [PMID 28216226]
4. cyclin-dependent protein serine/threonine kinase activity, enabled by CDK2 [PMID 28216226]
   input: NBN [PMID 28216226]
   part of: telomere maintenance in response to DNA damage [PMID 28216226]
   directly negatively regulates (-) step 5 (NBN chromatin-protein adaptor activity) [PMID 28216226]
5. chromatin-protein adaptor activity, enabled by NBN [PMID 28216226]
   input: TERF2 [PMID 28216226]
   occurs in: chromosome, telomeric region [PMID 28216226]
   part of: protection from non-homologous end joining at telomere (part of telomere maintenance in response to DNA damage) [PMID 28216226]
   directly positively regulates (+) step 6 (TERF2 double-stranded telomeric DNA binding) [PMID 28216226]
6. double-stranded telomeric DNA binding, enabled by TERF2 [PMID 28216226]
   occurs in: chromosome, telomeric region [PMID 28216226]
   part of: telomere maintenance [PMID 28216226]